Caption: Pathway design and engineering for the biosynthesis of zeaxanthin in Y. lipolytica. Blue arrows, native mevalonate (MVA) metabolic pathways in Y. lipolytica; red arrows, heterologous genes to be introduced into Y. lipolytica; dashed lines, multiple steps for the generation of acetyl-CoA from glucose; accent blue frame, a strategy to enhance the production of IPP; orange frame, a strategy to enhance the production of FPP and GGPP; and green frame, a strategy to enhance the production of zeaxanthin. Metabolites: HMG-CoA, 3-hydroxy-3-methylglutaryl-CoA; IPP, isopentenyl diphosphate; DMAPP, dimethylallyl diphosphate; GPP, geranyl diphosphate; FPP, farnesyl diphosphate; GGPP, geranylgeranyl diphosphate. Enzymes: ERG10, acetyl-CoA thiolase; ERG13, HMG-CoA synthase; ERG12, mevalonate kinase; ERG8, phosphomevalonate kinase; ERG19/MVD1, mevalonate diphosphate decarboxylase; IDI, IPP isomerase; GPS, geranyl phosphate synthase; FPPS, farnesyl pyrophosphate synthase; GGS1 or CrtE, geranylgeranyl diphosphate synthase; CrtB, phytoene synthase; CrtI, lycopene synthase; CarRP, phytoene synthase/lycopene cyclase; CarB, phytoene dehydrogenase; CrtYB, phytoene synthase and lycopene cyclase; CrtZ, β-carotene hydrolase.
Paper: Metabolic Engineering of Non-carotenoid-Producing Yeast Yarrowia lipolytica for the Biosynthesis of Zeaxanthin. Yuxiao Xie, et al. Front Microbiol. 2021;12:699235. PMC8529107, F1
Pathway figure: Metabolic Engineering of Non-carotenoid-Producing Yeast Yarrowia lipolytica for the Biosynthesis of Zeaxanthin
